EC 1.5.8.2: trimethylamine dehydrogenase (BRENDA) (part 1 of 2)
Synonyms: More, TMA dehydrogenase, TMADH
BRENDA pathways: methane metabolism
KEGG pathways: Methane metabolism; Microbial metabolism in diverse environments

Protein in Methylophilus methylotrophus: studied in [Steenkamp 1982a, Kasprzak 1983a, Kasprzak 1983b, Falzon 1996, Huang 1996, Barber 1992, Scrutton 1994, Huang 1995, C๖lfen 1996, Wilson 1997, Ertrughrul 1998, Basran 1999, Basran 2000, Hille 2001, Mitchell 2001, Jones 2002, Bellamy 1989, Barber 1988, Lim 1988, Stevenson 1986, Lim 1986, Davidson 1986, Lim 1984, Burton 1983, Steenkamp 1982b]; studied in [Lim 1982, Nagy 1979, Kenney 1978, Steenkamp 1978a, Steenkamp 1978b, Steenkamp 1978c, Steenkamp 1978d, Hill 1977, Steenkamp 1976, Colby 1975, Mathews 1985, Loechel 2003, Lu 2003, Shi 2005, Burgess 2008]; tmd (P16099) [Wanninayake 2019]
Reaction and mechanism in Methylophilus methylotrophus: trimethylamine + H2O + electron-transfer flavoprotein = dimethylamine + formaldehyde + reduced electron-transfer flavoprotein (redox mediation mechanism, overview) [Loechel 2003]; trimethylamine + H2O + electron-transfer flavoprotein = dimethylamine + formaldehyde + reduced electron-transfer flavoprotein (detailed reaction mechanism) [Lu 2003]
Natural substrates and products in Methylophilus methylotrophus: trimethylamine + H2O + electron transferring flavoprotein -> dimethylamine + formaldehyde + reduced electron transferring flavoprotein (transfer of electrons to electron acceptors is mediated through the 4Fe-4S cluster) [Steenkamp 1982a]; trimethylamine + H2O + electron transferring flavoprotein -> dimethylamine + formaldehyde + reduced electron transferring flavoprotein [Kasprzak 1983a, Kasprzak 1983b, Barber 1992, C๖lfen 1996, Wilson 1997, Basran 1999, Basran 2000, Hille 2001, Mitchell 2001, Bellamy 1989, Lim 1988, Stevenson 1986, Lim 1986, Davidson 1986, Lim 1984, Steenkamp 1978a]; trimethylamine + H2O + electron transferring flavoprotein -> dimethylamine + formaldehyde + reduced electron transferring flavoprotein (physiological electron acceptor, biphasic reaction kinetic) [Falzon 1996, Steenkamp 1982b]; diethylmethylamine + H2O + electron acceptor -> diethylamine + formaldehyde + reduced electron acceptor (slow substrate, triphasic reaction kinetic) [Huang 1996]; trimethylamine + H2O + electron transferring flavoprotein -> dimethylamine + formaldehyde + reduced electron transferring flavoprotein (reducing equivalents transferred to electron transferring flavoprotein through the 4Fe-4S-center of trimethylamine dehydrogenase, not rate limiting during steady-state turnover) [Huang 1995]; trimethylamine + H2O + electron transferring flavoprotein -> dimethylamine + formaldehyde + reduced electron transferring flavoprotein (a series of conformational changes occur during assembly of the enzyme-electron transferring flavoprotein complex and electron transfer) [Jones 2002]; trimethylamine + H2O + electron acceptor -> dimethylamine + formaldehyde + reduced electron acceptor [Nagy 1979, Kenney 1978, Steenkamp 1978b, Steenkamp 1978c, Steenkamp 1978d, Hill 1977, Colby 1975, Mathews 1985]; trimethylamine + H2O + electron acceptor -> dimethylamine + formaldehyde + reduced electron acceptor (ping-ping reaction mechanism) [Steenkamp 1976]; trimethylamine + H2O + FMN -> dimethylamine + formaldehyde + FMNH2 [Loechel 2003]; trimethylamine + H2O + FMN <=> dimethylamine + formaldehyde + FMNH2 [Lu 2003]
Substrates and products in Methylophilus methylotrophus: trimethylamine + H2O + 2,6-dichlorophenolindophenol -> dimethylamine + formaldehyde + reduced 2,6-dichlorophenolindophenol [Barber 1992, Ertrughrul 1998, Burton 1983, Steenkamp 1976]; trimethylamine + H2O + electron transferring flavoprotein -> dimethylamine + formaldehyde + reduced electron transferring flavoprotein [Barber 1992, Burgess 2008]; trimethylamine + H2O + ferricenium hexafluorophosphate -> dimethylamine + formaldehyde + ferrocenium hexafluorophosphate [Scrutton 1994]; trimethylamine + H2O + phenazine methosulfate -> dimethylamine + formaldehyde + reduced phenazine methosulfate [Ertrughrul 1998, Lim 1982, Steenkamp 1976]; trimethylamine + H2O + phenazine methosulfate -> dimethylamine + formaldehyde + reduced phenazine methosulfate (requires the addition of 3 reducing equivalents per subunit for complete reduction) [Barber 1988]; diethylamine + H2O + phenazine methosulfate -> ethylamine + acetaldehyde + reduced phenazine methosulfate [Steenkamp 1976]; trimethylamine + H2O + electron acceptor -> dimethylamine + formaldehyde + reduced electron acceptor [Mathews 1985]; recycling of the prosthetic electron-transferring group FMN by ferricinium, ferrocenedicarboxylic acid, ferrocenemonocarboxylic acid, ferrocenedimathanol, (dimethylamino)methylene ferrocene, and with lower activity by ferricyanide, no electron-transfer activity with 2,6-dichlorophenolindophenol, and thionine [Loechel 2003]; FMN + O2 + H2O <=> 6-hydroxy-FMN + H2O2 (reaction mechanism, reoxidation of the cofactor, mutant C30A enzyme, low activity with wild-type enzyme and mutant W355L; product: the hydroxy group oxygen is derived from molecular oxygen not from water) [Lu 2003]; trimethylamine + H2O + FMN <=> dimethylamine + formaldehyde + FMNH2 (reaction mechanism) [Lu 2003]; trimethylamine + H2O + oxidized electron-transferring flavoprotein <=> dimethylamine + formaldehyde + reduced electron-transferring flavoprotein [Shi 2005]; trimethylamine + H2O + semiquinone electron-transferring flavoprotein <=> dimethylamine + formaldehyde + reduced electron-transferring flavoprotein [Shi 2005]; does not reduce the alphaR237C, alphaR237E, and alphaR237A mutant electron transferring flavoproteins [Burgess 2008]; trimethylamine + H2O + alphaR237K mutant electron transferring flavoprotein -> dimethylamine + formaldehyde + reduced alphaR237K mutant electron transferring flavoprotein [Burgess 2008]
Cofactors in Methylophilus methylotrophus: electron transferring flavoprotein [Steenkamp 1982a, Steenkamp 1982b, Nagy 1979]; FMN [Steenkamp 1982a, Kasprzak 1983a, Barber 1992, Huang 1995, C๖lfen 1996, Wilson 1997, Ertrughrul 1998, Basran 1999, Basran 2000, Hille 2001, Mitchell 2001, Jones 2002, Bellamy 1989, Barber 1988, Lim 1986, Steenkamp 1982b, Steenkamp 1978a, Hill 1977, Loechel 2003, Lu 2003]; FMN (covalently bound to Cys30) [Falzon 1996, Huang 1996, Scrutton 1994]; ADP [Scrutton 1994, Ertrughrul 1998]; ADP (one molecule ADP per subunit) [Lim 1988]; FMN (spin-spin interaction between flavin and iron-sulfur cluster) [Stevenson 1986]; electron transferring flavoprotein (physiological cofactor, two subunits of 38 and 42 kDa, reduced by trimethylamine dehydrogenase to a stable anionic semiquinone form) [Davidson 1986]; FMN (covalently bound to each subunit) [Lim 1982]; FMN (primary structure of the cofactor peptide of the active center) [Kenney 1978]; electron transferring flavoprotein (77 kDa dimer of two dissimilar subunits, containing 1 FAD per mol of protein, reduced by trimethylamine dehydrogenase to a stable semiquinone form) [Steenkamp 1978a]; FMN (6-S-cysteinyl-FMN coenzyme-peptide) [Steenkamp 1978b]; FMN (unusual type of covalently bound flavin) [Steenkamp 1978c, Steenkamp 1978d]; electron-transferring flavoprotein (interaction with the enzyme, binding study, reaction mechanism and kinetics) [Shi 2005]; FAD [Shi 2005, Burgess 2008]; 4Fe-4S-center [Burgess 2008]
Metals and ions in Methylophilus methylotrophus: Fe (4Fe-4S-center) [Steenkamp 1982a, Kasprzak 1983a, Falzon 1996, Huang 1996, Scrutton 1994, Huang 1995, C๖lfen 1996, Wilson 1997, Ertrughrul 1998, Basran 2000, Hille 2001, Bellamy 1989, Barber 1988, Lim 1988, Lim 1984, Steenkamp 1982b, Lim 1982, Steenkamp 1978d, Hill 1977]; Fe [Barber 1992, Mitchell 2001, Jones 2002, Lim 1986, Kenney 1978]; Fe (4.5 mol iron per mol enzyme) [Ertrughrul 1998]; Fe (spin-spin interaction between flavin and iron-sulfur cluster) [Stevenson 1986]; Fe (contains one 4Fe-4S core unit as a ferredoxin type cluster) [Hill 1977]; Fe2+ (enzyme contains a [4Fe-4S] cluster, electron transfer between FMN and the [4Fe-4S] cluster) [Loechel 2003]; Fe2+ (enzyme contains a [4Fe-4S] cluster) [Lu 2003]
Inhibitors (-) in Methylophilus methylotrophus: trimethylamine (hyperbolic substrate inhibition) [Steenkamp 1982a]; trimethylamine [Basran 1999]; 1-phenylcyclopropylamine (irreversible inactivation of both wild-type and mutant C30A) [Mitchell 2001]; N-cyclopropyl-alpha-methylbenzylamine (irreversible inactivation of both wild-type and mutant C30A, more potent than 1-phenylcyclopropylamine) [Mitchell 2001]; phenylhydrazine (irreversible inactivation of both wild-type and mutant C30A, 10 times more potent than N-cyclopropyl-alpha-methylbenzylamine) [Mitchell 2001]; Tetramethylammonium chloride [Bellamy 1989]; phenylhydrazine (lowers the requirement of reducing equivalents from three to 0.9) [Barber 1988]; Tetramethylammonium chloride (noncompetitive inhibition) [Steenkamp 1982b]; phenylhydrazine (progressive loss of activity by reaction with FMN, trimethylamine or tetramethylammonium chloride protect against inactivation) [Nagy 1979]; acetaldehyde (noncompetitive inhibition with respect to diethylamine, uncompetitive inhibition with respect to phenazine methosulfate) [Steenkamp 1976]; Diethylamine (noncompetitive product inhibition with respect to phenazine methosulfate) [Steenkamp 1976]; ethylamine (noncompetitive product inhibition with respect to phenazine methosulfate) [Steenkamp 1976]; 2,6-dichlorophenolindophenol [Loechel 2003]; ferricinium (Val334 is involved in binding and initiates a conformational change interrupting the electron transfer between FMN and the [4Fe-4S] cluster) [Loechel 2003]; no inhibition by (dimethylamino)methylene ferrocene, ferrocenedicarboxylic acid, ferrocenemonocarboxylic acid, ferrocenedimathanol, (dimethylamino)methylene ferrocene, ferricyanide, and thionine [Loechel 2003]
Ki in Methylophilus methylotrophus: 0.75 mM for trimethylamine [Basran 1999]
KM in Methylophilus methylotrophus: 0.017 mM for trimethylamine (electron acceptor: ferricenium hexafluorophosphate, wild-type enzyme) [Scrutton 1994]; 0.019 mM for trimethylamine (electron acceptor: ferricenium hexafluorophosphate, recombinant enzyme) [Scrutton 1994]; 2 mM for trimethylamine (electron acceptor: ferricenium hexafluorophosphate, mutant C30A) [Scrutton 1994]; 0.0143 mM for trimethylamine (mutant Y442F, electron acceptor: electron transferring flavoprotein) [Wilson 1997]; 0.0175 mM for trimethylamine (wild-type form, electron acceptor: electron transferring flavoprotein) [Wilson 1997]; 0.0196 mM for trimethylamine (mutant Y442L, electron acceptor: electron transferring flavoprotein) [Wilson 1997]; 0.0262 mM for trimethylamine (mutant Y442G, electron acceptor: electron transferring flavoprotein) [Wilson 1997]; 0.0046 mM for trimethylamine (mutant DELTA725-729, electron acceptor: phenazine methosulfate) [Ertrughrul 1998]; 0.0047 mM for trimethylamine (mutant DELTA720-729, electron acceptor: phenazine methosulfate) [Ertrughrul 1998]; 0.0096 mM for trimethylamine (recombinant wild-type form, electron acceptor: phenazine methosulfate) [Ertrughrul 1998]; 0.0137 mM for trimethylamine (native wild-type form, electron acceptor: phenazine methosulfate) [Ertrughrul 1998]; 0.0148 mM for trimethylamine (wild-type form, electron acceptor: electron transferring flavoprotein) [Basran 2000]; 0.0242 mM for trimethylamine (mutant V344I, electron acceptor: electron transferring flavoprotein) [Basran 2000]; 0.0659 mM for trimethylamine (mutant Y442G, electron acceptor: electron transferring flavoprotein) [Basran 2000]; kinetic mechanism, steady-state kinetics using (dimethylamino)methylene ferrocene, pH-dependency and effects on kinetics, overview [Loechel 2003]; kinetics, dissociation constants, thermodynamics [Shi 2005]; 0.0031 mM for alphaR237K mutant electron transferring flavoprotein (at 25°C) [Burgess 2008]; 0.0105 mM for electron transferring flavoprotein (at 25°C) [Burgess 2008]
kcat in Methylophilus methylotrophus: 17 s-1 for trimethylamine (mutant C30A, electron acceptor: ferricenium hexafluorophosphate) [Scrutton 1994]; 38 s-1 for trimethylamine (electron acceptor: ferricenium hexafluorophosphate) [Scrutton 1994]; 40 s-1 for trimethylamine (recombinant enzyme, electron acceptor: ferricenium hexafluorophosphate) [Scrutton 1994]; 0.25 s-1 for trimethylamine (mutant Y442G, electron acceptor: electron transferring flavoprotein) [Wilson 1997]; 3.8 s-1 for trimethylamine (mutant Y442L, electron acceptor: electron transferring flavoprotein) [Wilson 1997]; 10.3 s-1 for trimethylamine (mutant Y442F, electron acceptor: electron transferring flavoprotein) [Wilson 1997]; 16.5 s-1 for trimethylamine (wild-type form, electron acceptor: electron transferring flavoprotein) [Wilson 1997]; 5.6 s-1 for trimethylamine (mutant delta725-729, electron acceptor: phenazine methosulfate) [Ertrughrul 1998]; 6.4 s-1 for trimethylamine (mutant delta720-729, electron acceptor: phenazine methosulfate) [Ertrughrul 1998]; 10.2 s-1 for trimethylamine (recombinant wild-type form, electron acceptor: phenazine methosulfate) [Ertrughrul 1998]; 15.6 s-1 for trimethylamine (native wild-type form, electron acceptor: phenazine methosulfate) [Ertrughrul 1998]; 0.5 s-1 for trimethylamine (mutant Y442G, electron acceptor: electron transferring flavoprotein) [Basran 2000]; 6.7 s-1 for trimethylamine (mutant V344I, electron acceptor: electron transferring flavoprotein) [Basran 2000]; 16.8 s-1 for trimethylamine (electron acceptor: electron transferring flavoprotein) [Basran 2000]; for Abz-VAA [Shi 2005]; 1.46 s-1 for alphaR237K mutant electron transferring flavoprotein (at 25°C) [Burgess 2008]; 9.67 s-1 for electron transferring flavoprotein (at 25°C) [Burgess 2008]
Specific activity in Methylophilus methylotrophus: 1.1 µmol/min/mg [Barber 1988]; 1.07 µmol/min/mg [Steenkamp 1976]; 0.078 µmol/min/mg (strain W6A) [Colby 1975]; 0.126 µmol/min/mg (strain W3A1) [Colby 1975]
Function in Methylophilus methylotrophus: metabolism (the neutral amine of the substrate binds productively at the pH optimum. The deuterium (kcat/Kamine) value decreases to unity as the pH decreases, suggesting the presence of an alternative pathway at low pH, in which the protonated substrate binds and is then deprotonated by an active-site residue prior to oxidation. The kcat and deuterium kcat values both decrease to limiting values at low pH with similar pKa values. Above pH 10, the relative values of the two isotope effects establish that amine oxidation is about 4 times faster than a subsequent step or steps) [Wanninayake 2019]
Localisation in Methylophilus methylotrophus: intracellular [Kasprzak 1983b]; cytoplasmic membrane (cytoplasmic surface) [Burton 1983]
Source tissue in Methylophilus methylotrophus: cell culture [Steenkamp 1982a, Kasprzak 1983a, Kasprzak 1983b, Falzon 1996, Barber 1992, Scrutton 1994, Huang 1995, C๖lfen 1996, Wilson 1997, Ertrughrul 1998, Basran 1999, Basran 2000, Hille 2001, Mitchell 2001, Jones 2002, Bellamy 1989, Barber 1988, Lim 1988, Stevenson 1986, Lim 1986, Davidson 1986, Lim 1984, Burton 1983, Steenkamp 1982b, Lim 1982]; cell culture [Nagy 1979, Kenney 1978, Steenkamp 1978a, Steenkamp 1978b, Steenkamp 1978c, Steenkamp 1978d, Hill 1977, Steenkamp 1976, Colby 1975, Mathews 1985]
Variants in Methylophilus methylotrophus: C30A (removal of the 6-S-cysteinyl-FMN bond, diminishes limiting rate for the first of three observed kinetic phases) [Huang 1996]; C30A (binds FMN non-covalently) [Scrutton 1994, Mitchell 2001]; Y442F (1.4fold reduction of electron transfer) [Wilson 1997]; Y442G (30.5fold reduction of electron transfer) [Wilson 1997]; Y442L (2.2fold reduction of electron transfer) [Wilson 1997]; C-terminal truncations (C-terminal truncations of 5, 10 or 17 residues do not affect dimer stability, but compromise the ability of the enzyme to become covalently coupled with FMN in the active site) [Ertrughrul 1998]; H172Q (no change of turnover, but 25fold increase of Km-value) [Basran 1999]; V344I (increase of Km-value, decrease of turnover) [Basran 2000]; Y442G [Basran 2000, Jones 2002]; Y442F [Jones 2002]; Y442L [Jones 2002]; C30A (mutant shows highly increased activity to oxidate of the cofactor FMN to 6-hydroxyFMN compared to the wild-type enzyme) [Lu 2003]; Y442G (site-directed mutagenesis) [Shi 2005]
Subunits in Methylophilus methylotrophus: dimer (molar absorption coefficient analysis) [Kasprzak 1983a]; dimer (consistent with molecular mass calculation from X-ray data) [C๖lfen 1996, Lim 1982]; dimer [Lim 1986]; dimer (non-identical subunits of 70000-80000, SDS-PAGE) [Steenkamp 1976]; dimer two identical subunits, X-ray data [Mathews 1985]
Molecular weight in Methylophilus methylotrophus: 163000 Da (gel filtration) [C๖lfen 1996]; 166000 Da (calculation from X-ray data) [Lim 1982]; 146800 Da (sedimentation equilibrium ultracentrifugation) [Steenkamp 1976]; 166000 calculation from X-ray data [Mathews 1985]
pH optimum in Methylophilus methylotrophus: 8.5 [Steenkamp 1982b]; 7 (assay at) [Loechel 2003]; 7.7 (assay at) [Lu 2003]
pH range in Methylophilus methylotrophus: 6-11 [Loechel 2003]
Temperature optimum in Methylophilus methylotrophus: 25 °C (assay at) [Loechel 2003]
Crystal structure in Methylophilus methylotrophus: X-ray structure, 2.4 A resolution [Barber 1992, Lim 1988, Lim 1986]; macro-seeding of sitting drops, 6 A resolution [Bellamy 1989]; 6 A-resolution [Lim 1984]; hanging drop vapor diffusion technique, 2.0 A resolution [Lim 1982]
Cloning in Methylophilus methylotrophus: expression in Escherichia coli [Huang 1996, Scrutton 1994, Wilson 1997, Ertrughrul 1998, Basran 1999, Basran 2000, Mitchell 2001]; expression of wild-type and mutant C30A in Escherichia coli strain JM109 [Lu 2003]; expression of wild-type and mutant T442G enzymes in Escherichia coli strain Bl21(DE3) [Shi 2005]
Purification in Methylophilus methylotrophus: to homogeneity, recombinant enzyme [Huang 1996, Scrutton 1994, Wilson 1997, Basran 1999, Basran 2000, Mitchell 2001, Jones 2002]; to homogeneity, chromatography steps [Scrutton 1994, Huang 1995, C๖lfen 1996, Wilson 1997, Ertrughrul 1998, Barber 1988, Steenkamp 1976]; native enzyme, and recombinant wild-type and mutant T442G enzymes expressed in Escherichia coli strain BL21(DE3) [Shi 2005]
Application in Methylophilus methylotrophus: nutrition (quality control, development of an amperometric enzyme electrode sensor for rapid detection of trimethylamine in different fish muscle samples using phenazine methosulfate as redox cofactor and NBT-based colorimetric detectiona nd quantification) [Loechel 2003]
Names used in Methylophilus methylotrophus: TMADH [Loechel 2003, Lu 2003, Shi 2005, Burgess 2008]; formerly EC 1.5.99.7 [Lu 2003]; TMD [Wanninayake 2019]; TMDH [Wanninayake 2019]

Protein in methylotrophic bacterium: studied in [Colby 1974, Colby 1973]
Natural substrates and products in methylotrophic bacterium: trimethylamine + H2O + electron acceptor -> dimethylamine + formaldehyde + reduced electron acceptor (electron acceptors: phenazine methosulfate, brilliant cresyl blue, methylene blue) [Colby 1974]
Substrates and products in methylotrophic bacterium: 2-aminoethyldimethylamine + H2O + phenazine methosulfate -> ? + reduced phenazine methosulfate (10% of the activity compared to trimethylamine) [Colby 1974]; 2-chloroethyldimethylamine + H2O + phenazine methosulfate -> ? + reduced phenazine methosulfate (40% of the activity compared to trimethylamine) [Colby 1974]; 2-hydroxyethyldimethylamine + H2O + phenazine methosulfate -> ? + reduced phenazine methosulfate (70% of the activity compared to trimethylamine) [Colby 1974]; diethylamine + H2O + phenazine methosulfate -> ethylamine + acetaldehyde + reduced phenazine methosulfate (47% of the activity compared to trimethylamine) [Colby 1974]; diethylmethylamine + H2O + phenazine methosulfate -> diethylamine + ethylmethylamine + formaldehyde + acetaldehyde + reduced phenazine methosulfate (11% of the activity compared to trimethylamine) [Colby 1974]; ethyldimethylamine + H2O + phenazine methosulfate -> ethylmethylamine + formaldehyde + reduced phenazine methosulfate (16% of the activity compared to trimethylamine) [Colby 1974]; triethylamine + H2O + phenazine methosulfate -> diethylamine + acetaldehyde + reduced phenazine methosulfate (3% of the activity compared to trimethylamine) [Colby 1974]; trimethylamine + H2O + phenazine methosulfate -> dimethylamine + formaldehyde + reduced phenazine methosulfate [Colby 1974, Colby 1973]
Inhibitors (-) in methylotrophic bacterium: 1-phenylethylhydrazine (potent inhibition at very low concentration) [Colby 1974]; 2-phenylcyclopropylamine (82% inhibition at 0.1 mM) [Colby 1974]; 2-phenylethylhydrazine (potent inhibition at very low concentration) [Colby 1974]; Ag+ (strong inhibition at 1 mM) [Colby 1974]; benzylhydrazine (potent inhibition at very low concentration) [Colby 1974]; Betaine hydrochloride (37% inhibition at 1 mM) [Colby 1974]; choline chloride (potent inhibition at 1 mM) [Colby 1974]; Co2+ (strong inhibition at 1 mM) [Colby 1974]; Cu2+ (strong inhibition at 1 mM) [Colby 1974]; Harmaline (65% inhibition at 0.1 mM) [Colby 1974]; hexamethylene bis-trimethylammonium chloride (potent inhibition at 1 mM) [Colby 1974]; Hg2+ (strong inhibition at 1 mM) [Colby 1974]; iodoacetamide (inhibition at 1 mM) [Colby 1974]; Iproniazid (potent inhibition at very low concentration) [Colby 1974]; isocarboxazid (potent inhibition at very low concentration) [Colby 1974]; isopropylhydrazine (potent inhibition at very low concentration) [Colby 1974]; N,N,N-trimethyl-N-phenylammonium chloride (potent inhibition at 1 mM) [Colby 1974]; N,N,N-trimethylhydrazonium iodide (potent inhibition at 1 mM) [Colby 1974]; N-benzyl-N-methylpropargylamine (27% inhibition at 0.1 mM) [Colby 1974]; N-ethylmaleimide (inhibition at 1 mM) [Colby 1974]; Ni2+ (strong inhibition at 1 mM) [Colby 1974]; nialamid (potent inhibition at very low concentration) [Colby 1974]; p-chloromercuribenzoate (inhibition at 1 mM) [Colby 1974]; phenylhydrazine (potent inhibition at very low concentration) [Colby 1974]; Tetramethylammonium chloride (potent inhibition at 1 mM) [Colby 1974]; trimethylamine (inhibitory at higher concentrations) [Colby 1974]; trimethylsulfomium chloride (potent inhibition at 1 mM) [Colby 1974]
KM in methylotrophic bacterium: 0.002 mM for trimethylamine (electron acceptor: phenazine methosulfate) [Colby 1974]; 0.002 mM for ethyldimethylamine (electron acceptor: phenazine methosulfate) [Colby 1974]; 0.002 mM for 2-chloroethyldimethylamine (electron acceptor: phenazine methosulfate) [Colby 1974]; 0.006 mM for 2-hydroxyethyldimethylamine (electron acceptor: phenazine methosulfate) [Colby 1974]; 0.008 mM for diethylmethylamine (electron acceptor: phenazine methosulfate) [Colby 1974]; 0.067 mM for 2-aminoethyldimethylamine (electron acceptor: phenazine methosulfate) [Colby 1974]; 0.13 mM for triethylamine (electron acceptor: phenazine methosulfate) [Colby 1974]; 1.25 mM for phenazine methosulfate (substrate: trimethylamine) [Colby 1974]; 1.7 mM for Diethylamine (electron acceptor: phenazine methosulfate) [Colby 1974]
Specific activity in methylotrophic bacterium: 2 µmol/min/mg [Colby 1974]
Source tissue in methylotrophic bacterium: cell culture [Colby 1974, Colby 1973]
Molecular weight in methylotrophic bacterium: 161000 Da (gel filtration) [Colby 1974]
pH optimum in methylotrophic bacterium: 8.5 [Colby 1974]
Thermal stability in methylotrophic bacterium: 60 °C (loss of 50% of activity in 20 min) [Colby 1974]
Storage in methylotrophic bacterium: -20°C, 20 mM sodium phosphate, pH 7.5, 0.4 mg protein/ml, stable for 3 months [Colby 1974]
Purification in methylotrophic bacterium: to homogeneity, chromatography steps [Colby 1974]

References:
[Steenkamp 1982a] Steenkamp, D.J.; Beinert, H. Mechanistic studies on the dehydrogenases of methylotrophic bacteria. 2. Kinetic studies on the intramolecular electron transfer in trimethylamine and dimethylamine dehydrogenase (1982), Biochem. J., 207, 241-252.
[Kasprzak 1983a] Kasprzak, A.A.; Papas, E.J.; Steenkamp, D.J. Identity of the subunits and the stoicheiometry of prosthetic groups in trimethylamine dehydrogenase and dimethylamine dehydrogenase (1983), Biochem. J., 211, 535-541.
[Kasprzak 1983b] Kasprzak, A.A.; Steenkamp, D.J. Localization of the major dehydrogenases in two methylotrophs by radiochemical labeling (1983), J. Bacteriol., 156, 348-353.
[Falzon 1996] Falzon, L.; Davidson, V.L. Intramolecular electron transfer in trimethylamine dehydrogenase: A thermodynamic analysis (1996), Biochemistry, 35, 12111-12118.
[Huang 1996] Huang, L.; Scrutton, N.S.; Hille, R. Reaction of the C30A mutant of trimethylamine dehydrogenase with diethylmethylamine (1996), J. Biol. Chem., 271, 13401-13406.
[Barber 1992] Barber,M.J.; Neame, P.J.; Lim, L.W.; White, S.; Mathews, F.S. Correlation of X-ray deduced and experimental amino acid sequences of trimethylamine dehydrogenase (1992), J. Biol. Chem., 267, 6611-6619.
[Scrutton 1994] Scrutton, N.S.; Packman, L.C.; Mathews, F.S.; Rohlfs, R.J.; Hille, R. Assembly of redox centers in the trimethylamine dehydrogenase of bacterium W3A1. Properties of the wild-type enzyme and a C30A mutant expressed from a cloned gene in Escherichia coli (1994), J. Biol. Chem., 269, 13942-13950.
[Huang 1995] Huang, L.; Rohlfs, R.J.; Hille, R. The reaction of trimethylamine dehydrogenase with electron transferring flavoprotein (1995), J. Biol. Chem., 270, 23958-23965.
[C๖lfen 1996] C๖lfen, H.; Harding, S.E.; Wilson, E.K.; Packman, L.C.; Scrutton, N.S. Homodimeric and expanded behaviour of trimethylamine dehydrogenase in solution at different temperatures (1996), Biophys. J., 24, 159-164.
[Wilson 1997] Wilson, E.K.; Huang, L.; Sutcliffe, M.J.; Mathews, F.S.; Hille, R.; Scrutton, N.S. An exposed tyrosine on the surface of trimethylamine dehydrogenase facilitates electron transfer of electron transferring flavoprotein: Kinetics of transfer in wild-type and mutant complexes (1997), Biochemistry, 36, 41-48.
[Ertrughrul 1998] Ertrughrul, O.W.D.; Errington, N.; Raza, S.; Sutcliffe, M.J.; Rowe, A.J.; Scrutton, N.S. Probing the stabilizing role of C-terminal residues in trimethylamine dehydrogenase (1998), Protein Eng., 11, 447-455.
[Basran 1999] Basran, J.; Sutcliffe, M.J.; Hille, R.; Scrutton, N.S. Reductive half-reaction of the H172Q mutant of trimethylamine dehydrogenase: Evidence against a carbanion mechanism and assignment of kinetically influential ionizations in the enzyme-substrate complex (1999), Biochem. J., 341, 307-314.
[Basran 2000] Basran, J.; Chohan, K.K.; Sutcliffe, M.J.; Scrutton, N.S. Differential coupling through Val-344 and Tyr-442 of trimethylamine dehydrogenase in electron transfer reactions with ferricenium ions and electron transferring flavoprotein (2000), Biochemistry, 39, 9188-9200.
[Hille 2001] Hille, R.; Anderson, R.F. Coupled electron/proton transfer in complex flavoproteins. Solvent kinetic isotope effect studies of electron transfer in xanthine oxidase and trimethylamine dehydrogenase (2001), J. Biol. Chem., 276, 31193-31201.
[Mitchell 2001] Mitchell, D.J.; Nikolic, D.; Jang, M.H.; van Breemen, R.B.; Hille, R.; Silverman, R.B. Inactivation of C30A trimethylamine dehydrogenase by N-cyclopropyl-alpha-methylbenzylamine, 1-phenylcyclopropylamine, and phenylhydrazine (2001), Biochemistry, 40, 8523-8530.
[Jones 2002] Jones, M.; Talfournier, F.; Bobrov, A.; Grossmann, G.J.; Vekshin, N.; Sutcliffe, M.J.; Scrutton, N.S. Electron transfer and conformational change in complexes of trimethylamine dehydrogenase and electron transferring flavoprotein (2002), J. Biol. Chem., 277, 8457-8465.
[Bellamy 1989] Bellamy, H.D.; Lim, L.W.; Mathews, F.S. Studies of crystalline trimethyllamine dehydrogenase in three oxidation states and in the presence of substrate and inhibitor (1989), J. Biol. Chem., 264, 11887-11892.
[Barber 1988] Barber, M.J.; Pollock, V.; Spence, J.T. Microcoulometric analysis of trimethylamine dehydrogenase (1988), Biochem. J., 256, 657-659.
[Lim 1988] Lim, L.W.; Mathews, F.S.; Steenkamp, D.J. Identification of ADP in the iron-sulphur flavoprotein trimethylamine dehydrogenase (1988), J. Biol. Chem., 263, 3075-3078.
[Stevenson 1986] Stevenson, R.C.; Dunham, W.R.; Sands, R.H.; Singer, T.P.; Beinert, H. Studies on the spin-spin interaction between flavin and iron-sulfur cluster in an iron-sulfur flavoprotein (1986), Biochim. Biophys. Acta, 869, 81-88.
[Lim 1986] Lim, L.W.; Shamala, N.; Mathews, F.S. Three-dimensional structure of the iron-sulfur flavoprotein trimethylamine dehydrogenase at 2.4-A resolution (1986), J. Biol. Chem., 261, 15140-15146.
[Davidson 1986] Davidson, V.L.; Husain, M.; Neher, J.W. Electron transfer flavoprotein from Methylophilus methylotrophus: Properties, comparison with other electron transfer flavoproteins, and regulation of expression by carbon source (1986), J. Bacteriol., 166, 812-817.
[Lim 1984] Lim, L.W.; Shamala, N.; Mathews, F.S. Molecular structure of trimethylamine dehydrogenase from the bacterium W3A1 at 6.0-A resolution (1984), J. Biol. Chem., 259, 14458-14462.
[Burton 1983] Burton, S.M.; Byrom, D.; Carver, M.; Jones, G.D.D.; Jones, C.W. The oxidation of methylated amines by the methylotrophic bacterium Methylophilus methylotrophus (1983), FEMS Microbiol. Lett., 17, 185-190.
[Steenkamp 1982b] Steenkamp, D.J.; Beinert, H. Mechanistic studies on the dehydrogenases of methylotrophic bacteria. 1. The influence of substrate binding to reduced trimethylamine dehydrogenase on the intramolecular electron transfer between its prosthetic groups (1982), Biochem. J., 207, 233-239.
[Lim 1982] Lim, L.W.; Mathews, F.S. Crystallographic study of the iron-sulfur flavoprotein trimethylamine dehydrogenase from the bacterium W3A1 (1982), J. Mol. Biol., 162, 869-876.
[Nagy 1979] Nagy, J.; Kenney, W.C.; Singer, T.P. The reaction of phenylhydrazine with trimethylamine dehydrogenase and with free flavins (1979), J. Biol. Chem., 254, 2684-2688.
[Kenney 1978] Kenney, W.C.; McIntire, W.; Steenkamp, D.J. Amino acid sequence of a cofactor peptide from trimethylamine dehydrogenase (1978), FEBS Lett., 85, 137-140.
[Steenkamp 1978a] Steenkamp, D.J.; Gallup, M. The natural flavoprotein electron acceptor of trimethylamine dehydrogenase (1978), J. Biol. Chem., 253, 4086-4089.
[Steenkamp 1978b] Steenkamp, D.J.; McIntire, W.; Kenney, W.C. Structure of the covalently bound coenzyme of trimethylamine dehydrogenase (1978), J. Biol. Chem., 253, 2818-2824.
[Steenkamp 1978c] Steenkamp, D.J.; Kenney, W.C.; Singer, T.P. A novel type of covalently bound coenzyme in the trimethylamine dehydrogenase (1978), J. Biol. Chem., 253, 2812-2817.
[Steenkamp 1978d] Steenkamp, D.J.; Singer, T.P.; Beinert, H. Participation of the iron-sulphur cluster and of the covalently bound coenzyme of trimethylamine dehydrogenase on catalysis (1978), Biochem. J., 169, 361-369.
[Hill 1977] Hill, C.L.; Steenkamp, D.J.; Holm, R.H.; Singer, T.P. Identification of the iron-sulfur center in trimethylamine dehydrogenase (1977), Proc. Natl. Acad. Sci. USA, 74, 547-551.
[Steenkamp 1976] Steenkamp, D.J.; Mallinson, J. Trimethylamine dehydrogenase from a methylotrophic bacterium. I. Isolation and steady-state kinetics (1976), Biochim. Biophys. Acta, 429, 7005-719.
[Colby 1975] Colby, J.; Zatman, L.J. Enzymological aspects of the pathways for the trimethylamine oxidation and C1 assimilation in obligate methylotrophs and restricted faculatative methylotrophs (1975), Biochem. J., 148, 513-520.
[Colby 1974] Colby, J.; Zatman, L.J. Purification and properties of the trimethylamine dehydrogenase of bacterium 4B6 (1974), Biochem. J., 143, 555-567.
[Colby 1973] Colby, J.; Zatman, L.J. Trimethylamine metabolism in obligate and facultative methylotrophs (1973), Biochem. J., 132, 101-112.
[Mathews 1985] Mathews, F.S.; Lim, L.W.; Shamala, N. Crystal structure study of trimethylamine dehydrogenase (1985), Flavins and Flavoproteins (Proc. Int. Symp. , 8th, Meeting Date 1984, 233-6, Bray, R. C. ; Engel, P. C. ; de Gruyter, M. S. G. eds. ), 102, 162926.
[Loechel 2003] Loechel, C.; Basran, A.; Basran, J.; Scrutton, N.S.; Hall, E.A. Using trimethylamine dehydrogenase in an enzyme linked amperometric electrode. Part 1. Wild-type enzyme redox mediation (2003), Analyst, 128, 166-172.
[Lu 2003] Lu, X.; Nikolic, D.; Mitchell, D.J.; van Breemen, R.B.; Mersfelder, J.A.; Hille, R.; Silverman, R.B. A mechanism for substrate-induced formation of 6-hydroxyflavin mononucleotide catalyzed by C30A trimethylamine dehydrogenase (2003), Bioorg. Med. Chem. Lett., 13, 4129-4132.
[Shi 2005] Shi, W.; Mersfelder, J.; Hille, R. The interaction of trimethylamine dehydrogenase and electron-transferring flavoprotein (2005), J. Biol. Chem., 280, 20239-20246.
[Burgess 2008] Burgess, S.G.; Messiha, H.L.; Katona, G.; Rigby, S.E.; Leys, D.; Scrutton, N.S. Probing the dynamic interface between trimethylamine dehydrogenase (TMADH) and electron transferring flavoprotein (ETF) in the TMADH-2ETF complex: role of the Arg-alpha237 (ETF) and Tyr-442 (TMADH) residue pair (2008), Biochemistry, 47, 5168-5181.
[Wanninayake 2019] Wanninayake, U.S.; Subedi, B.; Fitzpatrick, P.F. pH and deuterium isotope effects on the reaction of trimethylamine dehydrogenase with dimethylamine (2019), Arch. Biochem. Biophys., 676, 108136 .